Reaction: H2O + Maltotriose <-> beta-D-Glucose + Maltose (SABIO-RK)

Athelia rolfsii: glucan 1,4-alpha-glucosidase (EC 3.2.1.3). Source: Purification and properties of the raw-starch-digesting glucoamylases from Corticium rolfsii (PMID 9802217).
  H2O + Maltotriose => Maltose + beta-D-Glucose; rate law Michaelis-Menten; pH 4.5, 30 °C; Km(Maltotriose) 0.00021 M, Vmax 0.05167 g/(s g
  H2O + Maltotriose => Maltose + beta-D-Glucose; rate law Michaelis-Menten; pH 4.5, 30 °C; Vmax 0.05167 g/(s g, Km(Maltotriose) 0.00021 M
  Maltotriose + H2O => Maltose + beta-D-Glucose; rate law Michaelis-Menten; pH 4.5, 30 °C; Km(Maltotriose) 0.00023 M, Vmax 0.07333 g/(s g
  Maltotriose + H2O => beta-D-Glucose + Maltose; rate law Michaelis-Menten; pH 4.5, 30 °C; Vmax 0.07667 g/(s g, Km(Maltotriose) 0.00024 M
Athelia rolfsii: glucan 1,4-alpha-glucosidase (EC 3.2.1.3), Q12596. Source: Purification and properties of the raw-starch-digesting glucoamylases from Corticium rolfsii (PMID 9802217).
  H2O + Maltotriose => Maltose + beta-D-Glucose; rate law Michaelis-Menten; pH 4.5, 30 °C; Vmax 0.05333 g/(s g, Km(Maltotriose) 0.00021 M
Bacteroides thetaiotaomicron: glucan 1,4-alpha-glucosidase (EC 3.2.1.3).
  Maltotriose + H2O => Maltose + beta-D-Glucose; rate law Michaelis-Menten; recombinant; pH 6.5, 37 °C; concentration(unknown compound) 2.4e-09 to 1.2e-08 M, kcat 270 ± 5.5 s^-1, Km(Maltotriose) 0.00029 ± 1e-05 M, kcat/Km(Maltotriose) 9.43e+05 M^-1 s^-1
Clostridium sp.: glucan 1,4-alpha-glucosidase (EC 3.2.1.3).
  H2O + Maltotriose => beta-D-Glucose + Maltose; recombinant; Km(Maltotriose) 0.00041 ± 0.0001 M, Kd(Maltotriose) 0.000471 ± 4.4e-06 M, kcat 45.55 ± 3.18 s^-1